MNXR108099: sn-glycero-3-phospho-1-inositol inositolphosphohydrolase

Reaction: 1D-myo-inositol 1-phosphate (MNXM1364687) + H(+) (MNXM1) + glycerol (MNXM89612) = sn-glycero-3-phospho-1D-myo-inositol (MNXM1517) + H2O (WATER)
Mass and charge balanced.
EC numbers: 3.1.4.43 (glycerophosphoinositol inositolphosphodiesterase)

The same reaction in each source database:
- KEGG R03331 (sn-glycero-3-phospho-1-inositol inositolphosphohydrolase): sn-Glycero-3-phospho-1-inositol + H2O <=> Glycerol + Inositol 1-phosphate
- MetaCyc 3.1.4.43-RXN: 1-(sn-glycero-3-phospho)-1D-myo-inositol + H2O => H+ + 1D-myo-inositol 1-monophosphate + glycerol
- Rhea 14033: sn-glycero-3-phospho-1D-myo-inositol + H2O = 1D-myo-inositol 1-phosphate + glycerol + H(+)
- SABIO-RK 3141: H2O + sn-Glycero-3-phospho-1-inositol = Glycerol + 1D-myo-Inositol 1-phosphate
- ModelSEED rxn02389 (sn-Glycero-3-phospho-1-inositol inositolphosphohydrolase; 1,2-cyclic-inositol-phosphate phosphodiesterase; 1-(sn-glycero-3-phospho)-1D-myo-inositol inositolphosphohydrolase; 1-D-myo-inositol-1,2-cyclic-phosphate 2-inositolphosphohydrolase; D-inositol 1,2-cyclic phosphate 2-phosphohydrolase; D-myo-inositol 1,2-cyclic phosphate 2-phosphohydrolase; D-myo-inositol 1:2-cyclic phosphate 2-phosphohydrolase; R03331; glycerophosphoinositol inositolphosphodiesterase; inositol-1,2-cyclic-phosphate 2-inositolphosphohydrolase): H2O + sn-glycero-3-Phospho-1-inositol = H+ + Glycerol + Inositol 1-phosphate
- VMH HMR_9536: Water + 1-(sn-Glycero-3-phospho)-1D-myo-inositol => h + Glycerol + 1D-myo-inositol 1-phosphate(2-)
